AM1172
Homo sapiens, Comparative Toxicogenomics Database, MeSH C488550

Effects on cell and tissue processes:
- AM1172 results in increased cell death, in Neurons, Cell Line, Tumor (PMID 39828184)
- AM1172 results in increased cell death, in Brain, Cell Line, Tumor (PMID 39828184)
- [AM1172 results in increased cell death] which results in increased lactate dehydrogenase activity, in Neurons, Cell Line, Tumor, Extracellular Fluid (PMID 39828184)
- [AM1172 results in increased cell death] which results in increased lactate dehydrogenase activity, in Brain, Cell Line, Tumor, Extracellular Fluid (PMID 39828184)
- AM1172 results in decreased cellular metabolic process, in Neurons, Cell Line, Tumor (PMID 39828184)
- AM1172 results in decreased cellular metabolic process, in Brain, Cell Line, Tumor (PMID 39828184)
- [Cisplatin co-treated with AM1172] results in decreased cellular metabolic process, in Neurons, Cell Line, Tumor (PMID 39828184)
- [Cisplatin co-treated with AM1172] results in decreased cellular metabolic process, in Brain, Cell Line, Tumor (PMID 39828184)
- Cisplatin promotes the reaction [AM1172 results in decreased cellular metabolic process], in Neurons, Cell Line, Tumor (PMID 39828184)
- AM1172 results in increased lactate dehydrogenase activity, in Neurons, Cell Line, Tumor, Extracellular Fluid (PMID 39828184)
- AM1172 results in increased lactate dehydrogenase activity, in Brain, Cell Line, Tumor, Extracellular Fluid (PMID 39828184)
